Ywhab: innate immunity interactions
Curated in InnateDB. Organism: Mus musculus.

Ccl5 physically interacts with Ywhab (physical interaction; Ccl5 dna). chromatin immunoprecipitation assays, fibroblast, fibroblast cell line, PMID 16931600
Complex of 4 interactors (physical association). anti bait coimmunoprecipitation, brain, PMID 10891492
Complex of 5 interactors (physical association). anti tag coimmunoprecipitation, macrophage, ascites, PMID 22423967
Il6 physically interacts with Ywhab (physical interaction; Il6 dna). chromatin immunoprecipitation assays, fibroblast, fibroblast cell line, PMID 16931600
KIAA0226 interacts with Ywhab (physical association). anti tag coimmunoprecipitation, macrophage, ascites, PMID 22423967
Sh3bp4 interacts with Ywhab (physical association). two hybrid, PMID 19122209
TSC1 interacts with Ywhab (physical association). pull down, epithelial cell, cervical cancer cell line, PMID 12176984
TSC2 interacts with Ywhab (physical association). pull down, epithelial cell, cervical cancer cell line, PMID 12176984
Tnfaip3 physically interacts with Ywhab (physical interaction). chromatin immunoprecipitation assays, fibroblast, fibroblast cell line, PMID 16931600